EC 4.2.3.150: cembrene A synthase (BRENDA)
Reaction: geranylgeranyl diphosphate = (R)-cembrene A + diphosphate
Class: Lyases > Carbon-oxygen lyases > Acting on phosphates
Synonyms: DtcycB

Protein:
- Streptomyces melanosporofaciens, Streptomyces melanosporofaciens MI614-43F2, Taxus brevifolia [Tomita 2017, Ansbacher 2018]
- isolated from tropical soil; Allokutzneria albata, Allokutzneria albata DSM 44149 [Rinkel 2018]
- dtcycB (M1VDX3); Streptomyces sp., Streptomyces sp. SANK 60404 [Meguro 2013]

Reaction and mechanism:
- geranylgeranyl diphosphate = (R)-cembrene A + diphosphate (the cyclization mechanism from geranylgeranyl diphosphate to cembrene A requires a 1,14-cyclization to the ent-cembranyl cation and deprotonation of one of the geminal methyl groups, reaction mechanism, overview); Allokutzneria albata [Rinkel 2018]

Natural substrates and products:
- geranylgeranyl diphosphate -> (R)-cembrene A + diphosphate; Streptomyces sp., Streptomyces sp. SANK 60404 [Meguro 2013]
- geranylgeranyl diphosphate -> (S)-(+)-cembrene A + diphosphate; Allokutzneria albata, Allokutzneria albata DSM 44149 [Rinkel 2018]
- geranylgeranyl diphosphate -> cembrene A + diphosphate; Streptomyces melanosporofaciens, Streptomyces melanosporofaciens MI614-43F2 [Tomita 2017]

Substrates and products:
- product identification by NMR spectroscopic analysis. Development of a method that uses the stereoselectively deuterated precursors (S)- and (R)-(1-13C,1-2H)farnesyl diphosphate and (S)- and (R)-(1-13C,1-2H)geranyl diphosphate to determine the absolute configurations of terpenes; Allokutzneria albata, Allokutzneria albata DSM 44149 [Rinkel 2018]
- the mutants F107A and W186L follow a different reaction mechanism compared to wild-type CotB2, and produce the different product cembrane A; Streptomyces melanosporofaciens, Streptomyces melanosporofaciens MI614-43F2 [Tomita 2017]
- geranylgeranyl diphosphate -> (R)-cembrene A + diphosphate (reaction of enzyme mutant W753H, cembrene A is only a side product for the wild-type enzyme); Taxus brevifolia [Ansbacher 2018]
- geranylgeranyl diphosphate -> (R)-cembrene A + diphosphate (the trifunctional enzyme also produces (R)-nephthenol and (1S,4E,8E,12E)-2,2,5,9,13-pentamethylcyclopentadeca-4,8,12-trien-1-ol. See EC 4.2.3.149, nephthenol synthase and EC 4.2.3.151, pentamethylcyclopentadecatrienol synthase; product: (R)-cembrene A i.e. (1E,5E,9E,12R)-1,5,9-trimethyl-12-(propan-2-en-2-yl)cyclotetradeca-1,5,9-triene); Streptomyces sp., Streptomyces sp. SANK 60404 [Meguro 2013]
- geranylgeranyl diphosphate -> cembrene A + diphosphate (activity of enzyme mutants F107A and W186L, not of wild-type enzyme); Streptomyces melanosporofaciens, Streptomyces melanosporofaciens MI614-43F2 [Tomita 2017]

Metals and ions:
- Mg2+ (activates); Allokutzneria albata [Rinkel 2018]
- Mg2+ (required); Streptomyces sp., Streptomyces melanosporofaciens [Meguro 2013, Tomita 2017]
- Mn2+ (activates); Allokutzneria albata [Rinkel 2018]

KM:
- 0.0421 mM for geranylgeranyl diphosphate (pH 7.5, 30°C); Streptomyces sp. [Meguro 2013]

kcat:
- 0.022 s-1 for geranylgeranyl diphosphate (pH 7.5, 30°C); Streptomyces sp. [Meguro 2013]

Source tissue:
- the enzyme seems to be not expressed in laboratory cultures; Allokutzneria albata [Rinkel 2018]

Variants:
- a mutation Y841H, analogous to W753H mutation, can possibly lead to formation of verticillane; Taxus brevifolia [Ansbacher 2018]
- mutational analysis of the atypical aspartate-rich motif of CotB2 (EC 4.2.3.146). The substrate specificity of the CotB2 mutants can be completely changed. Proposed cyclization mechanism for CotB2 and its mutants, overview; Streptomyces melanosporofaciens [Tomita 2017]
- D212E (site-directed mutagenesis, the mutation results in strongly decreased activity with Mg2+ and Mn2+); Allokutzneria albata [Rinkel 2018]
- F107A (site-directed mutagenesis, the mutant follows a different reaction mechanism compared to wild-type and produces the different product cembrane A instead of cyclooctat-9-en-7-ol); Streptomyces melanosporofaciens [Tomita 2017]
- W186L (site-directed mutagenesis, the mutant follows a different reaction mechanism compared to wild-type and produces the different products cembrane A and 3,7,18-dolabellatriene and only low amounts of cyclooctat-9-en-7-ol); Streptomyces melanosporofaciens [Tomita 2017]
- W753H (the mutation leads to the exclusive formation of side product cembrene A. The simulations of the W753H mutant shows that, in the mutant structure, the His side chain is in the perfect position to deprotonate the cembrenyl cation en route to cembrene formation and that this abortive deprotonation is an energetically facile process); Taxus brevifolia [Ansbacher 2018]

Subunits:
- homodimer (2 * 38000, SDS-PAGE); Streptomyces sp. [Meguro 2013]

Molecular weight:
- 38000 Da (2 * 38000, SDS-PAGE); Streptomyces sp. [Meguro 2013]
- 69000 Da (gel filtration); Streptomyces sp. [Meguro 2013]

pH optimum:
- 7.5 (assay); Streptomyces sp. [Meguro 2013]
- 7.5 (assay at); Streptomyces melanosporofaciens [Tomita 2017]

Temperature optimum:
- 30 °C (assay at); Streptomyces sp., Streptomyces melanosporofaciens [Meguro 2013, Tomita 2017]

Cloning:
- gene cotB2, recombinant expression of His-tagged mutant enzymes in Escherichia coli strain BL21(DE3); Streptomyces melanosporofaciens [Tomita 2017]
- overexpression in Escherichia coli; Streptomyces sp. [Meguro 2013]
- phylogenetic tree, recombinant expression of wild-type and mutant enzymes in Escherichia coli; Allokutzneria albata [Rinkel 2018]

Purification:
- recombinant His-tagged mutant enzymes from Escherichia coli strain BL21(DE3) by nickel affinity chromatography; Streptomyces melanosporofaciens [Tomita 2017]

Names used:
- CAS; Allokutzneria albata [Rinkel 2018]
- DtcycB (gene name. The trifunctional enzyme also produces (R)-nephthenol and (1S,4E,8E,12E)-2,2,5,9,13-pentamethylcyclopentadeca-4,8,12-trien-1-ol. See EC 4.2.3.149, nephthenol synthase and EC 4.2.3.151, pentamethylcyclopentadecatrienol synthase); Streptomyces sp. [Meguro 2013]

References:
[Meguro 2013] Meguro, A.; Tomita, T.; Nishiyama, M.; Kuzuyama, T. Identification and characterization of bacterial diterpene cyclases that synthesize the cembrane skeleton (2013), ChemBioChem, 14, 316-321.
[Tomita 2017] Tomita, T.; Kim, S.Y.; Teramoto, K.; Meguro, A.; Ozaki, T.; Yoshida, A.; Motoyoshi, Y.; Mori, N.; Ishigami, K.; Watanabe, H.; Nishiyama, M.; Kuzuyama, T. Structural insights into the CotB2-catalyzed cyclization of geranylgeranyl diphosphate to the diterpene cyclooctat-9-en-7-ol (2017), ACS Chem. Biol., 12, 1621-1628 .
[Rinkel 2018] Rinkel, J.; Lauterbach, L.; Rabe, P.; Dickschat, J. Two diterpene synthases for spiroalbatene and cembrene A from allokutzneria albata (2018), Angew. Chem. Int. Ed. Engl., 57, 3238-3241 .
[Ansbacher 2018] Ansbacher, T.; Freud, Y.; Major, D. Slow-starter enzymes role of active-site architecture in the catalytic control of the biosynthesis of taxadiene by taxadiene synthase (2018), Biochemistry, 57, 3773-3779 .